Pathway: adenosylcobalamin biosynthesis
Organism: Corynebacterium glutamicum (strain ATCC 13032 / DSM 20300 / JCM 1318 / BCRC 11384 / CCUG 27702 / LMG 3730 / NBRC 12168 / NCIMB 10025 / NRRL B-2784 / 534)

Class: Cofactor biosynthesis

Sub-pathway: adenosylcobalamin from cob(II)yrinate a,c-diamide
Step 7 of 7: Adenosylcobinamide-GDP ribazoletransferase, gene cobS (Cgl2201), UniProt Q8NNJ7, EC 2.7.8.26
  alpha-ribazole + adenosylcob(III)inamide-GDP = adenosylcob(III)alamin + GMP + H(+) [RHEA:16049]
  alpha-ribazole 5'-phosphate + adenosylcob(III)inamide-GDP = adenosylcob(III)alamin 5'-phosphate + GMP + H(+) [RHEA:23560]
  Cofactors: Mg(2+)
  Location: Cell membrane; Multi-pass membrane protein
  Evidence for the pathway: by sequence model
